Target: HSPA12B
Organism: Homo sapiens
Identifier: Q96MM6
Protein name: Heat shock 70 kDa protein 12B

Regulation collected from pathway and interaction resources:
- hsa-miR-134-5p targets the mRNA of HSPA12B [ncRDeathDB; PMID 25003713]
- Binding partners, no direction known: HSPA12A [HINT, HuRI, IntAct; PMID 33961781, 32296183]; KRT31 [HuRI, IntAct; PMID 25416956, 32296183]

Intercellular roles and location: intracellular